# Infigratinib phosphate (USAN)
KEGG drug D11611
Also called: Truseltiq (TN)

Properties:
Formula: C26H31Cl2N7O3. H3PO4
Exact mass: 657.1634
Mol weight: 658.47

Efficacy:
Antineoplastic, Angiogenesis inhibitor

Diseases:
Cholangiocarcinoma (FGFR2 fusion or other rearrangement)

Targets:
FGFR2* (CD332) [HSA_VAR:2263v2 2263v1]
FGFR1 (CD331)
FGFR3 (CD333)

Pathways of the targets:
MAPK signaling pathway (hsa04010)
Proteoglycans in cancer (hsa05205)

Class:
Antineoplastic
DG01918  Tyrosine kinase inhibitor
DG01917  Receptor tyrosine kinase inhibitor
DG03208  FGFR inhibitor

Classification:
Anatomical Therapeutic Chemical (ATC) classification > L ANTINEOPLASTIC AND IMMUNOMODULATING AGENTS > L01 ANTINEOPLASTIC AGENTS > L01E PROTEIN KINASE INHIBITORS > L01EN Fibroblast growth factor receptor (FGFR) tyrosine kinase inhibitors > L01EN03 Infigratinib
USP drug classification > Antineoplastics > Molecular Target Inhibitors > Fibroblast Growth Factor Receptor (FGFR) Inhibitors > Infigratinib
Drug groups > Antineoplastic > DG01918  Tyrosine kinase inhibitor > DG01917  Receptor tyrosine kinase inhibitor > DG03208  FGFR inhibitor > DG03062  Infigratinib
Target-based classification of drugs > Protein kinases > Receptor tyrosine kinases (RTK) > FGFR family > FGFR1 (CD331)
Target-based classification of drugs > Protein kinases > Receptor tyrosine kinases (RTK) > FGFR family > FGFR2* (CD332) [HSA_VAR:2263v2 2263v1]
Target-based classification of drugs > Protein kinases > Receptor tyrosine kinases (RTK) > FGFR family > FGFR3 (CD333)
New drug approvals in the USA [br08319.html] > New molecular entities and new therapeutic biological products
New drug approvals in the USA, Europe and Japan [br08328.html] > Approval dates by FDA, EMA and PMDA
Pharmacogenomic biomarkers [br08341.html] > Somatic variations in targeted cancer therapies

Comment:
ATC code: L01EN03
Chemical structure group: DG03062

Cross-references:
CAS: 1310746-10-1
PubChem: 405226478
